Dsg4 (MGI:MGI:2661061)
GO-CAM causal activity model. Organism: Mus musculus.

Annotated activities:
- Dsg4 acts causally upstream of or within keratinocyte differentiation [PMID 12705872]
- Dsg4 acts causally upstream of or within hair follicle development (results in development of skin) [PMID 18692037]
- Dsg4 acts causally upstream of or within BMP signaling pathway [PMID 18692037]
- Dsg4 acts causally upstream of or within cell-cell adhesion [PMID 12705872]
- Dsg4 acts causally upstream of or within anagen [PMID 12705872]
Other statements:
- Dsg4 (located in desmosome) [PMID 12705872]